A glycan

Properties:
  Mass: 342.3
  Composition: (Gal)2

Name of this glycan: P1
KEGG glycan G00356
Also called: galabiose; (Gal)2

Cross-references:
  CCSD
  :
  30
  32
  533
  562
  4724
  4729
  10069
  15923
  15924
  23690
  31986
  32599
  33174
  34194
  34195
  34221
  34727
  35273
  35963
  37155
  37159
  37593
  39859
  41698
  42941
  44307
  45288
  47512
  47679
  47835
  47839
  47844
  50198
  50734
  50771
  GlyTouCan:
  G62763GO
  JCGGDB:
  JCGG-STR030265
